Pathway: IMP biosynthesis via de novo pathway
Organism: Zymomonas mobilis subsp. mobilis (strain ATCC 31821 / ZM4 / CP4)

Class: Purine metabolism

Sub-pathway: 5-amino-1-(5-phospho-D-ribosyl)imidazole from N(2)-formyl-N(1)-(5-phospho-D-ribosyl)glycinamide
Step 1 of 2: Phosphoribosylformylglycinamidine synthase subunit PurL, gene purL (ZMO0820), UniProt Q9REQ6, EC 6.3.5.3
  N(2)-formyl-N(1)-(5-phospho-beta-D-ribosyl)glycinamide + L-glutamine + ATP + H2O = 2-formamido-N(1)-(5-O-phospho-beta-D-ribosyl)acetamidine + L-glutamate + ADP + phosphate + H(+) [RHEA:17129]
  Location: Cytoplasm
  Evidence for the pathway: by sequence model
Step 1 of 2: Phosphoribosylformylglycinamidine synthase subunit PurQ, gene purQ (ZMO1532), UniProt Q5NMA4, EC 6.3.5.3, 3.5.1.2
  N(2)-formyl-N(1)-(5-phospho-beta-D-ribosyl)glycinamide + L-glutamine + ATP + H2O = 2-formamido-N(1)-(5-O-phospho-beta-D-ribosyl)acetamidine + L-glutamate + ADP + phosphate + H(+) [RHEA:17129]
  L-glutamine + H2O = L-glutamate + NH4(+) [RHEA:15889]
  Location: Cytoplasm
  Evidence for the pathway: by sequence model

Sub-pathway: 5-amino-1-(5-phospho-D-ribosyl)imidazole-4-carboxamide from 5-amino-1-(5-phospho-D-ribosyl)imidazole-4-carboxylate
Step 1 of 2: Phosphoribosylaminoimidazole-succinocarboxamide synthase, gene purC (ZMO1052), UniProt Q5NNN4, EC 6.3.2.6
  5-amino-1-(5-phospho-D-ribosyl)imidazole-4-carboxylate + L-aspartate + ATP = (2S)-2-[5-amino-1-(5-phospho-beta-D-ribosyl)imidazole-4-carboxamido]succinate + ADP + phosphate + 2 H(+) [RHEA:22628]
  Evidence for the pathway: by sequence model

Sub-pathway: N(1)-(5-phospho-D-ribosyl)glycinamide from 5-phospho-alpha-D-ribose 1-diphosphate
Step 2 of 2: Phosphoribosylamine--glycine ligase, gene purD (ZMO0299), UniProt Q9FDL5, EC 6.3.4.13
  5-phospho-beta-D-ribosylamine + glycine + ATP = N(1)-(5-phospho-beta-D-ribosyl)glycinamide + ADP + phosphate + H(+) [RHEA:17453]
  Cofactors: Mg(2+), Mn(2+)
  Evidence for the pathway: by sequence model
